Alendronate sodium (USP)
KEGG drug D00939
Also called: Alendronate sodium hydrate (JP19); Binosto (TN); Fosamax (TN)

## Properties
Formula: C4H12NO7P2. 3H2O. Na
Exact mass: 325.0304
Mol weight: 325.12

## Efficacy
Antiresorptive, Osteoporosis agent, Farnesylpyrophosphate synthetase inhibitor

## Diseases
Osteoporosis
Glucocorticoid-induced osteoporosis
Paget's disease of bone

## Targets
FDPS

## Pathways of the targets
Terpenoid backbone biosynthesis (hsa00900)

## Class
Musculo-skeletal system agent
DG03232  Osteoporosis agent
DG01600  Bisphosphonate

## Products
ALENDRONATE SODIUM (A-S Medication Solutions), ALENDRONATE SODIUM (A-S Medication Solutions), ALENDRONATE SODIUM (A-S Medication Solutions), ALENDRONATE (A-S Medication Solutions), ALENDRONATE SODIUM (A-S Medication Solutions), ALENDRONATE SODIUM (A-S Medication Solutions), ALENDRONATE SODIUM (Amneal Pharmaceuticals of New York LLC), ALENDRONATE SODIUM (Aurobindo Pharma Limited), ALENDRONATE (Bryant Ranch Prepack), ALENDRONATE SODIUM (Cipla USA), ALENDRONATE SODIUM (DIRECT RX), ALENDRONATE SODIUM (Direct_Rx), ALENDRONATE SODIUM (Exelan Pharmaceuticals), ALENDRONATE SODIUM (Golden State Medical Supply), ALENDRONATE (Hangzhou Minsheng Binjiang Pharmaceutical), ALENDRONATE SODIUM (Hikma Pharmaceuticals USA), ALENDRONATE (Marlex Pharmaceuticals), ALENDRONATE SODIUM (NorthStar Rx LLC), ALENDRONATE SODIUM (NuCare Pharmaceuticals), ALENDRONATE SODIUM (NuCare Pharmaceuticals), ALENDRONATE (NuCare Pharmaceuticals), ALENDRONATE SODIUM (NuCare Pharmaceuticals), ALENDRONATE SODIUM (Preferred Pharmaceuticals), ALENDRONATE SODIUM (Proficient Rx LP), ALENDRONATE SODIUM (REMEDYREPACK), ALENDRONATE SODIUM (Rising Pharmaceuticals), ALENDRONATE SODIUM (TAGI Pharma), ALENDRONATE (Virtus Pharmaceuticals), ALENDRONATE (Marlex Pharmaceuticals)

## Classification
Anatomical Therapeutic Chemical (ATC) classification > M MUSCULO-SKELETAL SYSTEM > M05 DRUGS FOR TREATMENT OF BONE DISEASES > M05B DRUGS AFFECTING BONE STRUCTURE AND MINERALIZATION > M05BA Bisphosphonates > M05BA04 Alendronic acid
USP drug classification > Metabolic Bone Disease Agents > Bisphosphonates > Alendronate
Therapeutic category of drugs in Japan > 3  Agents affecting metabolism > 39  Other agents affecting metabolism > 399  Miscellaneous > 3999  Others
Drug groups > Musculo-skeletal system agent > DG03232  Osteoporosis agent > DG01600  Bisphosphonate > DG00783  Alendronic acid
Target-based classification of drugs > Enzymes > Transferases (EC2) > Alkyl/Aryl transferases > FDPS
Drugs listed in the Japanese Pharmacopoeia > Chemicals

## Comment
Bisphosphonate
Therapeutic category: 3999
ATC code: M05BA04
Chemical structure group: DG00783
Product (DG00783): D00939<JP/US>
Product (mixture): D10841<US>

## Cross-references
CAS: 121268-17-5
PubChem: 7848002
ChEBI: 2566
LigandBox: D00939
J-GLOBAL: J1.639.609E J2.222.290B
